# ORA59 regulon

Organism: Arabidopsis thaliana
Source: ATRM (Arabidopsis Transcriptional Regulatory Map)

Activated targets (2):
- ATHCHIB (AT3G12500), basic chitinase: PMID 18467450
- PDF1.2 (AT5G44420), plant defensin 1.2: PMID 18467450, 21246258

Regulator gene: AT1G06160, octadecanoid-responsive AP2/ERF 59
